Syt16 (MGI:MGI:2673872)
GO-CAM causal activity model. Organism: Mus musculus.

Annotated activities:
- Syt16 has identical protein binding; input Syt16 [physical interaction: PMID 12801916]
- Syt16 has not calcium-dependent phospholipid binding [direct assay: PMID 12801916]
- Syt16 has phospholipid binding [direct assay: PMID 12801916]
- Syt16 has protein binding; input Syt16 [physical interaction: PMID 12801916]
Other statements:
- Syt16 (located in membrane) [sequence similarity: PMID 12801916]